PCDHA1 (Homo sapiens): relations recorded in Comparative Toxicogenomics Database

PCDHA1 is affected by 4,4'-sulfonyldiphenol [PMID 31601247, 31683443]; acrylamide [PMID 32763439]; aflatoxin B1 [PMID 27153756]; aldehyde [PMID 25014914]; amosite asbestos [PMID 29626692]; benzo[a]pyrene [PMID 27901495]; bisphenol A [PMID 31601247]; butanal [PMID 26079696]; crocidolite asbestos [PMID 29626692]; deguelin [PMID 33512557]; fulvestrant [PMID 31601247]; pentanal [PMID 26079696]; perfluorohexanesulfonic acid [PMID 25812627]; perfluorononanoic acid [PMID 25812627]; perfluorooctane-1-sulfonic acid [PMID 25812627]; picoxystrobin [PMID 33512557]; propanal [PMID 26079696]; rotenone [PMID 33512557].